Reactions and enzymes of one metabolic pathway
1. ATP + propanoyl-CoA + HCO3- + H+ = ADP + phosphate + (S)-methylmalonyl-CoA
   enzyme: acetyl-CoA carboxylase (EC 6.4.1.2) [Homo sapiens ACACA, ACACB; Mus musculus Acaca, Acacb; Saccharomyces cerevisiae S288C ACC1, HFA1; Arabidopsis thaliana ACC1, ACC2]; propionyl-CoA carboxylase (EC 6.4.1.3) [Homo sapiens PCCA, PCCB; Mus musculus Pcca, Pccb; Bacillus subtilis subsp. subtilis str. 168 yqjD]
   note: possibly two-step reaction (similar to R00742 or R04385+R04386); natural substrates
   ids: KEGG R01859; MetaCyc PROPIONYL-COA-CARBOXY-RXN; SABIO-RK 1929; BRENDA BR155
2. propanoyl-CoA + succinate = propanoate + succinyl-CoA
   enzyme: propionate CoA-transferase (EC 2.8.3.1); succinyl-CoA:acetate CoA-transferase (EC 2.8.3.18); propanoyl-CoA:succinate CoA transferase (EC 2.8.3.27) [Escherichia coli K-12 scpC]
   note: natural substrates
   ids: MetaCyc RXN0-268; SABIO-RK 14385; BRENDA BR53428
3. (R)-methylmalonyl-CoA = (S)-methylmalonyl-CoA
   enzyme: methylmalonyl-CoA epimerase (EC 5.1.99.1) [Homo sapiens MCEE; Mus musculus Mcee]
   note: natural substrates
   ids: KEGG R02765; MetaCyc METHYLMALONYL-COA-EPIM-RXN; SABIO-RK 2642; BRENDA BR204,BS970
4. (R)-methylmalonyl-CoA = succinyl-CoA
   enzyme: methylmalonyl-CoA mutase (EC 5.4.99.2) [Homo sapiens MMUT; Mus musculus Mmut; Escherichia coli K-12 scpA]; ethylmalonyl-CoA mutase (EC 5.4.99.63); 2-hydroxyisobutanoyl-CoA mutase (EC 5.4.99.64)
   note: natural substrates
   ids: KEGG R00833; MetaCyc METHYLMALONYL-COA-MUT-RXN; SABIO-RK 10453,1174; BRENDA BR249,BS380077,BS390473
5. (S)-malate + NAD+ = pyruvate + CO2 + NADH + H+
   enzyme: malate dehydrogenase (oxaloacetate-decarboxylating) (EC 1.1.1.38) [Homo sapiens ME2; Mus musculus Me2; Saccharomyces cerevisiae S288C MAE1; Escherichia coli K-12 maeA; Bacillus subtilis subsp. subtilis str. 168 mleA, maeA, malS]; malate dehydrogenase (decarboxylating) (EC 1.1.1.39) [Arabidopsis thaliana NAD-ME1, NAD-ME2]; malate dehydrogenase (oxaloacetate-decarboxylating) (NADP+) (EC 1.1.1.40) [Homo sapiens ME3, ME1; Mus musculus Me3, Me1; Escherichia coli K-12 maeB; Arabidopsis thaliana NADP-ME1, NADP-ME2, NADP-ME3, NADP-ME4; Bacillus subtilis subsp. subtilis str. 168 ytsJ]; 3-isopropylmalate dehydrogenase (EC 1.1.1.85) [Saccharomyces cerevisiae S288C LEU2; Escherichia coli K-12 leuB; Arabidopsis thaliana IMDH1, IMDH2, IMDH3; Bacillus subtilis subsp. subtilis str. 168 leuB]; meso-tartrate dehydrogenase (EC 1.3.1.7)
   note: natural substrates
   ids: KEGG R00214; MetaCyc 1.1.1.39-RXN,RXN-19748; SABIO-RK 141; BRENDA BR29301,BS188113
6. (S)-malate = fumarate + H2O
   enzyme: fumarate hydratase (EC 4.2.1.2) [Homo sapiens FH; Mus musculus Fh; Saccharomyces cerevisiae S288C FUM1; Escherichia coli K-12 fumA, fumB, fumC, fumD, fumE; Arabidopsis thaliana FUM1, FUM2; Bacillus subtilis subsp. subtilis str. 168 fumC]; (S)-2-methylmalate dehydratase (EC 4.2.1.34)
   note: natural substrates
   ids: KEGG R01082; MetaCyc FUMHYDR-RXN; SABIO-RK 256; BRENDA BR3389
7. succinyl-CoA + acetate = acetyl-CoA + succinate
   enzyme: propionate CoA-transferase (EC 2.8.3.1); succinyl-CoA:acetate CoA-transferase (EC 2.8.3.18); propanoyl-CoA:succinate CoA transferase (EC 2.8.3.27) [Escherichia coli K-12 scpC]; acetate CoA-transferase (EC 2.8.3.8) [Escherichia coli K-12 atoA, atoD, ydiF]
   note: natural substrates
   ids: MetaCyc RXN-8807; SABIO-RK 14383; BRENDA BR50544
8. succinate + rhodoquinone = fumarate + rhodoquinol
   enzyme: succinate dehydrogenase (EC 1.3.5.1) [Homo sapiens SDHA, SDHB; Mus musculus Sdha, Sdhb; Saccharomyces cerevisiae S288C SDH1, SDH2, YJL045W; Escherichia coli K-12 frdA, frdB, sdhA, sdhB; Arabidopsis thaliana SDH1-1, SDH1-2, SDH2-1, SDH2-2, SDH2-3; Bacillus subtilis subsp. subtilis str. 168 sdhA, sdhB]
   note: natural substrates
   ids: MetaCyc RXN-14963; BRENDA BS425037
9. pyruvate + CoA + NAD+ = acetyl-CoA + CO2 + NADH
   enzyme: pyruvate dehydrogenase system (EC 1.2.1.104); pyruvate dehydrogenase (acetyl-transferring) (EC 1.2.4.1) [Homo sapiens PDHA2, PDHA1, PDHB; Mus musculus Pdha2, Pdha1, Pdhb; Saccharomyces cerevisiae S288C PDA1, PDB1; Escherichia coli K-12 aceE; Arabidopsis thaliana E1 ALPHA, IAR4, PDH-E1 ALPHA, PDH2, PDH-E1 BETA, E1-BETA-2; Bacillus subtilis subsp. subtilis str. 168 pdhA, pdhB]; oxoglutarate dehydrogenase (succinyl-transferring) (EC 1.2.4.2) [Homo sapiens OGDH, OGDHL; Mus musculus Ogdh; Saccharomyces cerevisiae S288C KGD1; Escherichia coli K-12 sucA; Bacillus subtilis subsp. subtilis str. 168 odhA]; 3-methyl-2-oxobutanoate dehydrogenase (2-methylpropanoyl-transferring) (EC 1.2.4.4) [Homo sapiens BCKDHA, BCKDHB; Mus musculus Bckdha, Bckdhb; Arabidopsis thaliana At1g21400, At5g09300, BCDH BETA1, DIN4; Bacillus subtilis subsp. subtilis str. 168 bfmBAA, bfmBAB]
   note: multienzyme system   multi-step reaction (see R01699+R02569+R07618); natural substrates, multi-step reaction
   ids: KEGG R00209; MetaCyc PYRUVDEH-RXN; SABIO-RK 523; BRENDA BR53165
10. ATP + succinate + CoA = ADP + phosphate + succinyl-CoA
   enzyme: acetate-CoA ligase (ADP-forming) (EC 6.2.1.13); succinate-CoA ligase (GDP-forming) (EC 6.2.1.4) [Homo sapiens SUCLG1, SUCLG2; Mus musculus Suclg1, Suclg2]; succinate-CoA ligase (ADP-forming) (EC 6.2.1.5) [Homo sapiens SUCLG1, SUCLA2; Mus musculus Suclg1, Sucla2; Saccharomyces cerevisiae S288C LSC1, LSC2; Escherichia coli K-12 sucC, sucD; Arabidopsis thaliana At5g08300, At5g23250, At2g20420; Bacillus subtilis subsp. subtilis str. 168 sucC, sucD]
   note: natural substrates
   ids: KEGG R00405; MetaCyc SUCCCOASYN-RXN; SABIO-RK 260; BRENDA BR88
Gene names in square brackets are Swiss-Prot proteins with that EC number.

Pathway: anaerobic energy metabolism (invertebrates, mitochondrial) (MetaCyc pathway; reactions matched in BKMS-react)